RHEA:51800: 2-acyl-4-prenylphloroglucinol 6-prenyltransferase

Enzyme classification: EC 2.5.1.137, 2-acyl-4-prenylphloroglucinol 6-prenyltransferase
Equation: deoxyadlupulone + dimethylallyl diphosphate = adlupulone + diphosphate + H(+)
Left side:
- deoxyadlupulone: CHEBI:134354; formula C21H30O4, charge 0; SMILES CCC(C)C(=O)c1c(O)c(CC=C(C)C)c(O)c(CC=C(C)C)c1O
- dimethylallyl diphosphate [prenyl diphosphate(3−)]: CHEBI:57623; formula C5H9O7P2, charge -3; SMILES CC(C)=CCOP(=O)([O-])OP(=O)([O-])[O-]
Right side:
- adlupulone [adlupulone(1−)]: CHEBI:134352; formula C26H37O4, charge -1; SMILES CCC(C)C(=O)C1=C([O-])C(CC=C(C)C)=C(O)C(CC=C(C)C)(CC=C(C)C)C1=O
- diphosphate [diphosphate(3−)]: CHEBI:33019; formula HO7P2, charge -3; SMILES O=P([O-])([O-])OP(=O)([O-])O
- H(+) [hydron]: CHEBI:15378; formula H, charge 1; SMILES [H+]
Reaction SMILES (left to right): CCC(C)C(=O)C1=C(O)C(CC=C(C)C)=C(O)C(CC=C(C)C)=C1O.CC(C)=CCOP(=O)([O-])OP(=O)([O-])[O-]>>CCC(C)C(=O)C1=C([O-])C(CC=C(C)C)=C(O)C(CC=C(C)C)(CC=C(C)C)C1=O.O=P([O-])([O-])OP(=O)([O-])O.[H+]
Status: approved, chemically balanced.
Cross-references: MetaCyc RXN-18450
Specific form of: a 2-acyl-4,6-diprenylphloroglucinol + dimethylallyl diphosphate = a 2-acyl-4,6,6-triprenylphloroglucinol + diphosphate (RHEA:51760)

Literature: PMID:25564559
